Reaction: 1,2-Diacyl-sn-glycerol(14:0/20:5(5Z,8Z,11Z,14Z,17Z)) + Phosphatidylethanolamine(18:0/14:0) = Triacylglycerol (14:0/20:5(5Z,8Z,11Z,14Z,17Z)/14:0) + 1-octadecanoyl-sn-glycero-3-phosphoethanolamine
Not balanced or not checked.
Compounds:
- 1,2-Diacyl-sn-glycerol(14:0/20:5(5Z,8Z,11Z,14Z,17Z)) (MNXM1091508; biggM:12dgr140205n3)
- Phosphatidylethanolamine(18:0/14:0) (MNXM1093866; biggM:pe180140)
- Triacylglycerol (14:0/20:5(5Z,8Z,11Z,14Z,17Z)/14:0) (MNXM1094162; biggM:tag140205n3140)
- 1-octadecanoyl-sn-glycero-3-phosphoethanolamine (MNXM722840; chebi:75036), C23H48NO7P, charge 0, SMILES CCCCCCCCCCCCCCCCCC(=O)OC[C@@H](O)COP(=O)([O-])OCC[NH3+]

The same reaction in each source database:
- BiGG: 1-Acyl-sn-glycero-3-phosphoethanolamine (n-C18:0) + Triacylglycerol (14:0/20:5(5Z,8Z,11Z,14Z,17Z)/14:0) = 1,2-Diacyl-sn-glycerol(14:0/20:5(5Z,8Z,11Z,14Z,17Z)) + Phosphatidylethanolamine(18:0/14:0)

Names: Phospholipid: diacylglycerol acyltransferase (14:0/20:5(5Z,8Z,11Z,14Z,17Z)/14:0)

Source identifiers: BiGG PLDAGAT_MYRS_EPA_MYRS_PE_12_c
MetaNetX MNXR161702
